EC 1.1.1.29: glycerate dehydrogenase (BRENDA)
Reaction: D-glycerate + NAD+ = Hydroxypyruvate + NADH + H+
Class: Oxidoreductases > Acting on the CH-OH group of donors > With NAD+ or NADP+ as acceptor
Synonyms: D-glycerate dehydrogenase, dehydrogenase, glycerate, GDH, glyoxalate reductase/hydroxypyruvate reductase, glyoxylate reductase, GR/HPR, GRHPR, HPR, HPR1, hydroxypyruvate dehydrogenase, hydroxypyruvate reductase, hydroxypyruvate reductase 1, NADH-dependent hydroxypyruvate reductase
BRENDA pathways: glycolate and glyoxylate degradation; serine metabolism
KEGG pathways: Biosynthesis of secondary metabolites; Glycine, serine and threonine metabolism; Glyoxylate and dicarboxylate metabolism; Methane metabolism; Microbial metabolism in diverse environments
MetaCyc pathways: D-xylose degradation IV; L-arabinose degradation IV; L-serine biosynthesis II; formaldehyde assimilation I (serine pathway); photorespiration I; photorespiration II; photorespiration III

Protein in Arabidopsis thaliana: HPR (Q9C9W5) [Cousins 2011, Corpas 2013, Hoover 2013, Li 2019]; studied in [Kern 2011]; HPR (Q9C9W5) (catalyzes reactions of EC 1.1.1.29 and EC 1.1.1.26) [Liu 2020]
Natural substrates and products in Arabidopsis thaliana: hydroxypyruvate + NADH => D-glycerate + NAD+ [Kern 2011]; hydroxypyruvate + NADH + H+ -> D-glycerate + NAD+ [Corpas 2013, Hoover 2013]
Substrates and products in Arabidopsis thaliana: glyoxylate + NADH + H+ -> glycolate + NAD+ (reaction of EC 1.1.1.26) [Liu 2020]; hydroxypyruvate + NADH + H+ -> D-glycerate + NAD+ [Liu 2020]; hydroxypyruvate + NADPH + H+ -> D-glycerate + NADP+ (NADPH is a poor cofactor for wild-type) [Liu 2020]
Cofactors in Arabidopsis thaliana: NADH [Kern 2011, Corpas 2013, Hoover 2013, Liu 2020]; NADPH (NADPH is a poor cofactor for wild-type) [Liu 2020]
Inhibitors (-) in Arabidopsis thaliana: GSH (about 72% residual activity at 2 mM) [Corpas 2013]; not inhibited by H2O2 [Corpas 2013]; S-nitrosoglutathione (about 80% residual activity at 2 mM) [Corpas 2013]; SIN-1 (about 35% residual activity at 1 mM) [Corpas 2013]
KM in Arabidopsis thaliana: 0.018 mM for NADH (mutant T335A, pH 6.2, 25°C) [Liu 2020]; 0.018 mM for NADH (wild-type, pH 6.2, 25°C) [Liu 2020]; 0.028 mM for NADH (mutant T335D, pH 6.2, 25°C) [Liu 2020]; 0.102 mM for NADPH (mutant T335D, pH 6.2, 25°C) [Liu 2020]; 0.135 mM for NADPH (mutant T335A, pH 6.2, 25°C) [Liu 2020]; 0.147 mM for NADPH (wild-type, pH 6.2, 25°C) [Liu 2020]; 0.167 mM for Hydroxypyruvate (mutant T335D, cosubstrate NADH, pH 6.2, 25°C) [Liu 2020]; 0.173 mM for Hydroxypyruvate (wild-type, cosubstrate NADH, pH 6.2, 25°C) [Liu 2020]; 0.22 mM for Hydroxypyruvate (mutant T335A, cosubstrate NADH, pH 6.2, 25°C) [Liu 2020]; 0.995 mM for Hydroxypyruvate (mutant T335D, cosubstrate NADPH, pH 6.2, 25°C) [Liu 2020]; 1.428 mM for Hydroxypyruvate (wild-type, cosubstrate NADPH, pH 6.2, 25°C) [Liu 2020]; 1.579 mM for Hydroxypyruvate (mutant T335A, cosubstrate NADPH, pH 6.2, 25°C) [Liu 2020]
kcat in Arabidopsis thaliana: 139 s-1 for Hydroxypyruvate (mutant T335D, cosubstrate NADH, pH 6.2, 25°C) [Liu 2020]; 144 s-1 for NADH (mutant T335D, pH 6.2, 25°C) [Liu 2020]; 148 s-1 for NADPH (mutant T335A, pH 6.2, 25°C) [Liu 2020]; 150 s-1 for Hydroxypyruvate (mutant T335A, cosubstrate NADPH, pH 6.2, 25°C) [Liu 2020]; 160 s-1 for Hydroxypyruvate (wild-type, cosubstrate NADPH, pH 6.2, 25°C) [Liu 2020]; 162 s-1 for NADPH (wild-type, pH 6.2, 25°C) [Liu 2020]; 206 s-1 for Hydroxypyruvate (mutant T335D, cosubstrate NADPH, pH 6.2, 25°C) [Liu 2020]; 218 s-1 for NADH (mutant T335A, pH 6.2, 25°C) [Liu 2020]; 230 s-1 for NADPH (mutant T335D, pH 6.2, 25°C) [Liu 2020]; 248 s-1 for NADH (wild-type, pH 6.2, 25°C) [Liu 2020]; 253 s-1 for Hydroxypyruvate (mutant T335A, cosubstrate NADH, pH 6.2, 25°C) [Liu 2020]; 284 s-1 for Hydroxypyruvate (wild-type, cosubstrate NADH, pH 6.2, 25°C) [Liu 2020]
Specific activity in Arabidopsis thaliana: 0.0051 µmol/min/mg (recombinant enzyme, at pH and °C) [Corpas 2013]
Function in Arabidopsis thaliana: physiological function (rates of photosynthesis under photorespiratory conditions are slightly reduced in mutant plants lacking isoform hpr1 expression or additionally lacking both of the peroxisomal malate dehydrogenase genes, mutant pmdh1pmdh2hpr1. The CO2 compensation points increase under photorespiratory conditions in both mutants. The increase in CO2 compensation points in the hpr1 and pmdh1pmdh2hpr1 plants is not associated with changes in mitochondrial respiration but with an increase in the non-respiratory CO2 released per Rubisco oxygenation reaction) [Cousins 2011]; physiological function (HPR1 mutant plants show a stunted phenotype when grown in air. In addition to being smaller, the mutants have significantly less chlorophyll and carotenoid than the wild-type Columbia-0. The total extractable activity of Rubisco is the same as in wild-type. The 2-phosphoglycerate content is increased in the HPR1 mutant plants compared with the wild-type plants) [Li 2019]; metabolism (HPR1 phosphomimetic variant T335D exhibits reduced NADH-dependent hydroxypyruvate reductase activity but improved NADPH-dependent activity. Complementation of the Arabidopsis HPR1 mutant by either wild-type HPR1 or HPR1 nonphosphorylatable mutant T335A fully complements the photorespiratory growth phenotype of the HPR1 mutant in ambient air, whereas HPR1 T335D-containing HPR1 mutant plants remain smaller and have lower photosynthetic CO2 assimilation rates. These phenotypes were associated with subtle perturbations in the photorespiratory cycle of HPR1 T335D-complemented HPR1 mutant rosettes compared to all other HPR1-containing lines) [Liu 2020]
Localisation in Arabidopsis thaliana: peroxisome [Cousins 2011, Kern 2011, Corpas 2013, Hoover 2013, Li 2019, Liu 2020]
Source tissue in Arabidopsis thaliana: leaf [Liu 2020]
Variants in Arabidopsis thaliana: T335A (nonphosphorylatable variant) [Liu 2020]; T335D (phosphomimetic variant, exhibits reduced NADH-dependent hydroxypyruvate reductase activity while showing improved NADPH-dependent activity) [Liu 2020]
Subunits in Arabidopsis thaliana: x * 42300, calculated from amino acid sequence [Corpas 2013]; x * 63500, enzyme with N-terminal choline binding domain, SDS-PAGE [Corpas 2013]
Molecular weight in Arabidopsis thaliana: 42300 Da [Corpas 2013]; 63500 Da [Corpas 2013]
Cloning in Arabidopsis thaliana: expressed in Escherichia coli strain BIVU0811 [Corpas 2013]
Purification in Arabidopsis thaliana: LYTRA column chromatography, and Superdex 200 gel filtration [Corpas 2013]
Names used in Arabidopsis thaliana: HPR1 [Cousins 2011, Kern 2011, Corpas 2013, Hoover 2013, Li 2019]; hydroxypyruvate reductase [Cousins 2011, Corpas 2013, Hoover 2013]; hydroxypyruvate reductase 1 [Kern 2011]; HPR [Li 2019]

Protein in Hyphomicrobium methylovorum: studied in [Izumi 1990, Hagishita 1996]
Natural substrates and products in Hyphomicrobium methylovorum: hydroxypyruvate + NADH => D-glycerate + NAD+ [Izumi 1990]; hydroxypyruvate + NADH -> D-glycerate + NAD+ [Hagishita 1996]
Substrates and products in Hyphomicrobium methylovorum: glyoxylate + NADH -> glycolate + NAD+ [Izumi 1990]
Cofactors in Hyphomicrobium methylovorum: NADH (specific for, not replaceable by NADPH) [Izumi 1990]
Inhibitors (-) in Hyphomicrobium methylovorum: AgNO3 [Izumi 1990]; CuSO4 (slight) [Izumi 1990]; Dihydroxyfumarate [Izumi 1990]; HgCl2 [Izumi 1990]; not inhibitory: citrate, NADP+, EDTA, 1,10-phenanthroline, iodoacetate, iodoacetamide, N-ethylmaleimide, hydroxylamine, semicarbazide, NaN3, NaF, KCN, L-ascorbate, dithiothreitol, pyridoxal 5'-phosphate [Izumi 1990]; p-chloromercuribenzoate [Izumi 1990]; phenylhydrazine [Izumi 1990]; ZnCl2 (slight) [Izumi 1990]
KM in Hyphomicrobium methylovorum: 0.055 mM for NADH [Izumi 1990]; 0.175 mM for Hydroxypyruvate [Izumi 1990]; 10.8 mM for glyoxylate [Izumi 1990]
Specific activity in Hyphomicrobium methylovorum: 1086 µmol/min/mg [Izumi 1990]; activities of several Hypomicrobium and Methylobacterium strains listed [Hagishita 1996]
Subunits in Hyphomicrobium methylovorum: dimer (2 * 38000, SDS-PAGE) [Izumi 1990, Hagishita 1996]
Molecular weight in Hyphomicrobium methylovorum: 38000 Da (2 * 38000, SDS-PAGE) [Izumi 1990, Hagishita 1996]; 69000-70000 Da (gel filtration) [Izumi 1990]
pH optimum in Hyphomicrobium methylovorum: 6.8 [Izumi 1990]
pH stability in Hyphomicrobium methylovorum: 5-9 [Izumi 1990]
Thermal stability in Hyphomicrobium methylovorum: 25 °C (up to) [Izumi 1990]; 30 °C (30 min, 13.3% loss of activity) [Izumi 1990]; 35 °C (30 min, 30.8% loss of activity) [Izumi 1990]; 40 °C (30 min, 100% loss of activity) [Izumi 1990]
Storage in Hyphomicrobium methylovorum: -20°C, 10 mM potassium phosphate buffer, pH 7.0, 45% v/v glycerol, 1.0 M DTT, 18 months [Izumi 1990]

Protein in Methylorubrum extorquens: studied in [Chistoserdova 1991]
Substrates and products in Methylorubrum extorquens: D-glycerate + NAD+ <=> hydroxypyruvate + NADH + H+ [Chistoserdova 1991]; glyoxylate + NADH => glycolate + NAD+ [Chistoserdova 1991]; hydroxypyruvate + NADH <=> D-glycerate + NAD+ [Chistoserdova 1991]; hydroxypyruvate + NADPH + H+ <=> D-glycerate + NADP+ [Chistoserdova 1991]
Cofactors in Methylorubrum extorquens: NADH [Chistoserdova 1991]; NADPH [Chistoserdova 1991]
Inhibitors (-) in Methylorubrum extorquens: Hydroxypyruvate (product inhibition at a concentration above 4 mM, 99% inhibition of the reverse reaction at 0.5 mM) [Chistoserdova 1991]; NADH (concentration above 0.5 mM) [Chistoserdova 1991]; NADPH (concentration above 0.5 mM) [Chistoserdova 1991]
KM in Methylorubrum extorquens: 0.04 mM for NADH [Chistoserdova 1991]; 0.06 mM for NADPH [Chistoserdova 1991]; 0.1 mM for Hydroxypyruvate [Chistoserdova 1991]; 0.12 mM for Hydroxypyruvate [Chistoserdova 1991]; 1.5 mM for glyoxylate [Chistoserdova 1991]; 2.6 mM for glycerate [Chistoserdova 1991]; 20 mM for glyoxylate [Chistoserdova 1991]
Subunits in Methylorubrum extorquens: dimer (2 * 37000, SDS-PAGE) [Chistoserdova 1991]
Molecular weight in Methylorubrum extorquens: 37000 Da (2 * 37000, SDS-PAGE) [Chistoserdova 1991]; 71000 Da (SDS-PAGE) [Chistoserdova 1991]
pH optimum in Methylorubrum extorquens: 4-6.5 (reduction of hydroxypyruvate) [Chistoserdova 1991]; 9-11 (glycerate oxidation) [Chistoserdova 1991]
Storage in Methylorubrum extorquens: 4°C, 50 mM Tris-HCl buffer, pH 7.5, containing 10% glycerol and 1 mM dithiothreitol, 2 months, at least 90% of inital activity [Chistoserdova 1991]

Protein in Homo sapiens: studied in [Subramanian 2013, Pan 2013]
Natural substrates and products in Homo sapiens: hydroxypyruvate + NADH + H+ -> D-glycerate + NAD+ [Subramanian 2013, Pan 2013]
Cofactors in Homo sapiens: NADH [Subramanian 2013, Pan 2013]
Function in Homo sapiens: malfunction (enzyme knockdown leads to an inhibition of ascorbic acid uptake) [Subramanian 2013]
Expression in Homo sapiens: down-regulated (enzyme expression is decreased or lost in hepatocellular carcinoma) [Pan 2013]
Source tissue in Homo sapiens: ARPE-19 cell [Subramanian 2013]; Hep-G2 cell [Subramanian 2013, Pan 2013]; liver [Subramanian 2013, Pan 2013]; HEP-3B cell [Pan 2013]; hepatocellular carcinoma cell [Pan 2013]; Huh-7 cell [Pan 2013]; SMMC-7721 cell [Pan 2013]
Subunits in Homo sapiens: x * 37000, SDS-PAGE [Subramanian 2013]
Molecular weight in Homo sapiens: 37000 Da (x * 37000, SDS-PAGE) [Subramanian 2013]
Purification in Homo sapiens: glutathione-Sepharose 4B bead column chromatography, and Superdex 200 gel filtration [Subramanian 2013]
Application in Homo sapiens: medicine (glyoxylate reductase/hydroxypyruvate reductase is a prognostic marker for hepatocellular carcinoma patients after curative resection) [Pan 2013]
Names used in Homo sapiens: glyoxalate reductase/hydroxypyruvate reductase [Subramanian 2013]; GR/HPR [Subramanian 2013]; GRHPR (bifunctional enzyme with glyoxylate reductase and hydroxypyruvate reductase activities) [Pan 2013]

Protein in Petroselinum crispum: parsley [Stafford 1954, Julliard 1997]
Natural substrates and products in Petroselinum crispum: hydroxypyruvate + NADH <=> D-glycerate + NAD+ [Stafford 1954]; hydroxypyruvate + NADH -> D-glycerate + NAD+ [Julliard 1997]
Cofactors in Petroselinum crispum: NAD+ [Stafford 1954]; NADH (specific for, not replaceable by NADPH) [Stafford 1954]
KM in Petroselinum crispum: 0.0058 mM for NADH [Julliard 1997]; 0.062 mM for Hydroxypyruvate [Julliard 1997]
Localisation in Petroselinum crispum: peroxisome [Julliard 1997]
Source tissue in Petroselinum crispum: leaf [Stafford 1954, Julliard 1997]
Subunits in Petroselinum crispum: dimer (2 * 45200, SDS-PAGE) [Julliard 1997]
Molecular weight in Petroselinum crispum: 45200 Da (2 * 45200, SDS-PAGE) [Julliard 1997]; 90000 Da (gel filtration) [Julliard 1997]

Protein in Zea mays: studied in [Kleczkowski 1991]
Natural substrates and products in Zea mays: hydroxypyruvate + NADH -> D-glycerate + NAD+ [Kleczkowski 1991]
Cofactors in Zea mays: NADH [Kleczkowski 1991]
KM in Zea mays: 0.09 mM for Hydroxypyruvate [Kleczkowski 1991]
Source tissue in Zea mays: leaf [Kleczkowski 1991]

Protein in Beta vulgaris / Lactuca sativa / Pisum sativum / Raphanus sativus / Solanum lycopersicum / Spinacia oleracea: studied in [Stafford 1954]
Natural substrates and products in Beta vulgaris / Lactuca sativa / Pisum sativum / Raphanus sativus / Solanum lycopersicum / Spinacia oleracea: hydroxypyruvate + NADH <=> D-glycerate + NAD+ [Stafford 1954]
Cofactors in Beta vulgaris / Lactuca sativa / Pisum sativum / Raphanus sativus / Solanum lycopersicum / Spinacia oleracea: NAD+ [Stafford 1954]; NADH (specific for, not replaceable by NADPH) [Stafford 1954]
Source tissue in Beta vulgaris / Lactuca sativa / Pisum sativum / Raphanus sativus / Solanum lycopersicum / Spinacia oleracea: leaf [Stafford 1954]

Protein in Brassica oleracea: kohlrabi [Stafford 1954]
Natural substrates and products in Brassica oleracea: hydroxypyruvate + NADH <=> D-glycerate + NAD+ [Stafford 1954]
Cofactors in Brassica oleracea: NAD+ [Stafford 1954]; NADH (specific for, not replaceable by NADPH) [Stafford 1954]
Source tissue in Brassica oleracea: leaf [Stafford 1954]

Protein in Daucus carota: carrot [Stafford 1954]
Natural substrates and products in Daucus carota: hydroxypyruvate + NADH <=> D-glycerate + NAD+ [Stafford 1954]
Cofactors in Daucus carota: NAD+ [Stafford 1954]; NADH (specific for, not replaceable by NADPH) [Stafford 1954]
Source tissue in Daucus carota: leaf [Stafford 1954]

Protein in Hordeum vulgare: barley [Kleczkowski 1991]
Substrates and products in Hordeum vulgare: hydroxypyruvate + NADH <=> D-glycerate + NAD+ [Kleczkowski 1991]

References:
[Kleczkowski 1991] Kleczkowski, L.A.; Randall, D.D.; Edwards, G.E. Oxalate as a potent and selective inhibitor of spinach (Spinacia oleracea) leaf NADPH-dependent hydroxypyruvate reductase (1991), Biochem. J., 276, 125-127.
[Izumi 1990] Izumi, Y.; Yoshida, T.; Kanzaki, H.; Toki, S.; Miyazaki, S.S.; Yamada, H. Purification and characterization of hydroxypyruvate reductase from a serine-producing methylotroph, Hyphomicrobium methylovorum GM2 (1990), Eur. J. Biochem., 190, 279-284.
[Stafford 1954] Stafford, H.A.; Magaldi, A.; Vennesland, B. The enzymatic reduction of hydroxypyruvic acid to D-glyceric acid in higher plants (1954), J. Biol. Chem., 207, 621-629.
[Chistoserdova 1991] Chistoserdova, L.V.; Lidstrom, M.E. Purification and characterization of hydroxypyruvate reductase from the facultative methylotroph Methylobacterium extorquens AM1 (1991), J. Bacteriol., 173, 7228-7232.
[Julliard 1997] Julliard, J.H.; Breton-Gilet, A. Identification of hydroxypyruvate reductase from parsley by peptide sequence comparison after a two-step purification (1997), Protein Expr. Purif., 9, 10-14.
[Hagishita 1996] Hagishita, T.; Yoshida, T.; Izumi, Y.; Mitsunaga, T. Immunological characterization of serine-glyoxylate aminotransferase and hydroxypyruvate reductase from a methylotrophic bacterium, Hyphomicrobium methylovorum GM2 (1996), FEMS Microbiol. Lett., 142, 49-52.
[Cousins 2011] Cousins, A.B.; Walker, B.J.; Pracharoenwattana, I.; Smith, S.M.; Badger, M.R. Peroxisomal hydroxypyruvate reductase is not essential for photorespiration in Arabidopsis but its absence causes an increase in the stoichiometry of photorespiratory CO2 release (2011), Photosynth. Res., 108, 91-100.
[Kern 2011] Kern, R.; Bauwe, H.; Hagemann, M. Evolution of enzymes involved in the photorespiratory 2-phosphoglycolate cycle from cyanobacteria via algae toward plants (2011), Photosynth. Res., 109, 103-114.
[Subramanian 2013] Subramanian, V.S.; Nabokina, S.M.; Patton, J.R.; Marchant, J.S.; Moradi, H.; Said, H.M. Glyoxalate reductase/hydroxypyruvate reductase interacts with the sodium-dependent vitamin C transporter-1 to regulate cellular vitamin C homeostasis (2013), Am. J. Physiol. Gastrointest. Liver Physiol., 304, G1079-G1086.
[Corpas 2013] Corpas, F.J.; Leterrier, M.; Begara-Morales, J.C.; Valderrama, R.; Chaki, M.; Lopez-Jaramillo, J.; Luque, F.; Palma, J.M.; Padilla, M.N.; Sanchez-Calvo, B.; Mata-Perez, C.; Barroso, J.B. Inhibition of peroxisomal hydroxypyruvate reductase (HPR1) by tyrosine nitration (2013), Biochim. Biophys. Acta, 1830, 4981-4989.
[Hoover 2013] Hoover, G.J.; Jorgensen, R.; Rochon, A.; Bajwa, V.S.; Merrill, A.R.; Shelp, B.J. Identification of catalytically important amino acid residues for enzymatic reduction of glyoxylate in plants (2013), Biochim. Biophys. Acta, 1834, 2663-2671.
[Pan 2013] Pan, Y.; Ni, R.; Deng, Q.; Huang, X.; Zhang, Y.; Lu, C.; Li, F.; Huang, D.; He, S.; Chen, B. Glyoxylate reductase/hydroxypyruvate reductase: a novel prognostic marker for hepatocellular carcinoma patients after curative resection (2013), Pathobiology, 80, 155-162.
[Li 2019] Li, J.; Weraduwage, S.M.; Preiser, A.L.; Tietz, S.; Weise, S.E.; Strand, D.D.; Froehlich, J.E.; Kramer, D.M.; Hu, J.; Sharkey, T.D. A cytosolic bypass and G6P shunt in plants lacking peroxisomal hydroxypyruvate reductase (2019), Plant Physiol., 180, 783-792 .
[Liu 2020] Liu, Y.; Guerard, F.; Hodges, M.; Jossier, M. Phosphomimetic T335D mutation of hydroxypyruvate reductase 1 modifies cofactor specificity and impacts Arabidopsis growth in air (2020), Plant Physiol., 183, 194-205 .